A KEGG ortholog group

Functional classification:
- KEGG Orthology (KO) > Brite Hierarchies > Protein families: signaling and cellular processes > Transporters
- Transporters > Other transporters > Pores ion channels

The ortholog described above: pannexin 2/3
KEGG ortholog K20857
Symbol: PANX2_3

Genes in model organisms:
- Homo sapiens (human): PANX3, PANX2
- Mus musculus (house mouse): Panx3, Panx2
- Rattus norvegicus (rat): Panx3, Panx2
- Danio rerio (zebrafish): panx2

Cross-references:
- TC: 1.A.25.2.2 1.A.25.2.3

References:
- Baranova A et al. The mammalian pannexin family is homologous to the invertebrate innexin gap junction proteins. Genomics 83:706-16 (2004) doi:10.1016/j.ygeno.2003.09.025
